Organism: Mus musculus

Receptors in cell-cell communication lists:
Adam22 (Disintegrin and metalloproteinase domain-containing protein 22): listed by ConnectomeDB2025, LIANA mouse consensus; PMID 18974846
Adam23 (Disintegrin and metalloproteinase domain-containing protein 23): listed by ConnectomeDB2025, LIANA mouse consensus; PMID 18974846
Adam11 (Disintegrin and metalloproteinase domain-containing protein 11): listed by ConnectomeDB2025; PMID 18974846
Rtn4r (Reticulon-4 receptor): listed by LIANA mouse consensus

Ligand: Lgi1
Protein name: Leucine-rich glioma-inactivated protein 1